MNXR149179: reaction in the MetaNetX namespace

Reaction: H(+) + 3-carboxy-2-hydroxy-7-methyl-6-oxo-(2Z,4Z)-octadienoate = 2,3-dihydroxy-p-cumate + O2
Mass and charge balanced.
Compounds:
- H(+) (MNXM1; mnx:PROTON), H, charge 1, SMILES [H+]
- 3-carboxy-2-hydroxy-7-methyl-6-oxo-(2Z,4Z)-octadienoate (MNXM734624; chebi:28977), C10H10O6, charge -2, SMILES CC(C)C(=O)/C=C\C(C(=O)[O-])=C(\O)C(=O)[O-]
- 2,3-dihydroxy-p-cumate (MNXM2316; chebi:36647), C10H11O4, charge -1, SMILES CC(C)C1=C(O)C(O)=C(C(=O)[O-])C=C1
- O2 (MNXM735438; chebi:15379), O2, charge 0, SMILES O=O
EC numbers: 1.13.11.-

The same reaction in each source database:
- KEGG R05248: 2,3-Dihydroxy-p-cumate + Oxygen <=> 2-Hydroxy-3-carboxy-6-oxo-7-methylocta-2,4-dienoate
- Rhea 42568: 2,3-dihydroxy-p-cumate + O2 = 3-carboxy-2-hydroxy-7-methyl-6-oxo-(2Z,4Z)-octadienoate + H(+)
